aurachin-D,NADPH:oxygen oxidoreductase (N-hydroxylating)
KEGG reaction R12051

[Equation]
Aurachin D + NADPH + H+ + Oxygen <=> Aurachin C + NADP+ + H2O

[Compounds]
  H2O (C00001, H2O)
  NADPH (C00005, C21H30N7O17P3)
  NADP+ (C00006, C21H29N7O17P3)
  Oxygen (C00007, O2)
  H+ (C00080, H)
  Aurachin D (C10641, C25H33NO)
  Aurachin C (C21330, C25H33NO2)

[Substrate-product pairs]
  Aurachin D / Aurachin C (RC03524)

[Pathways]
  Biosynthesis of various antibiotics (map00998)
  Metabolic pathways (map01100)
  Biosynthesis of secondary metabolites (map01110)

[Modules]
  Aurachin biosynthesis, anthranilate => aurachin A (M00848)

[Enzymes]
  (EC 1.14.13.-)

[Orthologs]
  aurachin D monooxygenase (auaF, K22800)
